Chloranil
Mus musculus, Comparative Toxicogenomics Database, MeSH D002703

Chloranil results in increased expression of protein:
- Hmox1, Il1b, Il6, Nos2, Nqo1, Ptgs2, Rela, Tnf (PMID 25123790)

Chloranil results in decreased activity of protein:
- Cat (PMID 25123790)

Chloranil results in increased activity of protein:
- Gpt (PMID 25123790)

Chloranil affects the localization of protein modified form:
- Rela (PMID 25123790)

Interactions in context:
- Curcumin inhibits the reaction [Chloranil results in decreased activity of CAT protein] (PMID 25123790)
- Curcumin inhibits the reaction [Chloranil results in increased activity of GPT protein] (PMID 25123790)
- [Curcumin co-treated with Chloranil] results in increased expression of HMOX1 protein (PMID 25123790)
- Curcumin inhibits the reaction [Chloranil results in increased expression of IL1B protein] (PMID 25123790)
- Curcumin inhibits the reaction [Chloranil results in increased expression of IL6 protein] (PMID 25123790)
- Curcumin inhibits the reaction [Chloranil results in increased expression of NOS2 protein] (PMID 25123790)
- [Curcumin co-treated with Chloranil] results in increased expression of NQO1 protein (PMID 25123790)
- Curcumin inhibits the reaction [Chloranil results in increased expression of PTGS2 protein] (PMID 25123790)
- Curcumin inhibits the reaction [Chloranil affects the localization of RELA protein modified form] (PMID 25123790)
- Curcumin inhibits the reaction [Chloranil results in increased expression of RELA protein] (PMID 25123790)
- TET1 protein affects the reaction [Chloranil results in increased chemical synthesis of 5-hydroxymethylcytosine] (PMID 24214992)
- TET1 protein affects the reaction [Chloranil results in increased oxidation of 5-Methylcytosine] (PMID 24214992)
- TET2 protein affects the reaction [Chloranil results in increased chemical synthesis of 5-hydroxymethylcytosine] (PMID 24214992)
- TET2 protein affects the reaction [Chloranil results in increased oxidation of 5-Methylcytosine] (PMID 24214992)

Effects on cell and tissue processes:
- Chloranil results in decreased superoxide dismutase activity, in Liver (PMID 25123790)
- Curcumin inhibits the reaction [Chloranil results in decreased superoxide dismutase activity], in Liver (PMID 25123790)
